Curated chemical-gene interactions, Comparative Toxicogenomics Database
Organism: Mus musculus

Interactions in context:
- the compound inhibits the reaction [KL protein results in increased hydrolysis of Glucuronides] (PMID 14701853)

Compound: androsterone glucuronide (MeSH C027927)
